MNXR193515: reaction in the MetaNetX namespace

Reaction: beta-D-Ribf-(1->4)-beta-D-Gal-(1->3)-alpha-D-GalNAc-diphospho-ditrans,octacis-undecaprenol (MNXM1132557) + H(+) (MNXM1) + a nucleoside diphosphate (MNXM735701) = an NDP-D-ribose (MNXM1134087) + beta-D-Gal-(1->3)-alpha-D-GalNAc-PP-Und (MNXM148965)
Mass and charge balanced.
Compounds:
- beta-D-Ribf-(1->4)-beta-D-Gal-(1->3)-alpha-D-GalNAc-diphospho-ditrans,octacis-undecaprenol (MNXM1132557; metacycM:CPD-23821), C74H121NO21P2, charge -2, SMILES CC(=O)N[C@H]1[C@@H](OP(=O)([O-])OP(=O)([O-])OC/C=C(/C)CC/C=C(/C)CC/C=C(/C)CC/C=C(/C)CC/C=C(/C)CC/C=C(/C)CC/C=C(/C)CC/C=C(/C)CC/C=C(\C)CC/C=C(\C)CCC=C(C)C)O[C@H](CO)[C@H](O)[C@@H]1O[C@@H]1O[C@H](CO)[C@H](O[C@@H]2O[C@H](CO)[C@@H](O)[C@H]2O)[C@H](O)[C@H]1O
- H(+) (MNXM1; mnx:PROTON), H, charge 1, SMILES [H+]
- a nucleoside diphosphate (MNXM735701; metacycM:Nucleoside-Diphosphates), C5H7O9P2*2, charge -3, SMILES [*][C@@H]1[C@H](O)[C@@H](COP(=O)([O-])OP(=O)([O-])[O-])O[C@H]1[*]
- an NDP-D-ribose (MNXM1134087; metacycM:CPD-23804), C10H16O13P2*2, charge -2, SMILES [*][C@@H]1[C@H](O)[C@@H](COP(=O)([O-])OP(=O)([O-])OC2O[C@H](CO)[C@@H](O)[C@H]2O)O[C@H]1[*]
- beta-D-Gal-(1->3)-alpha-D-GalNAc-PP-Und (MNXM148965; metacycM:CPD-16883), C69H113NO17P2, charge -2, SMILES CC(=O)N[C@H]1[C@@H](OP(=O)([O-])OP(=O)([O-])OC/C=C(/C)CC/C=C(/C)CC/C=C(/C)CC/C=C(/C)CC/C=C(/C)CC/C=C(/C)CC/C=C(/C)CC/C=C(/C)CC/C=C(\C)CC/C=C(\C)CCC=C(C)C)O[C@H](CO)[C@H](O)[C@@H]1O[C@@H]1O[C@H](CO)[C@H](O)[C@H](O)[C@H]1O
EC numbers: 2.4.1

The same reaction in each source database:
- MetaCyc RXN-21905: an NDP-D-ribose + beta-D-Gal-(1->3)-alpha-D-GalNAc-PP-Und => a nucleoside diphosphate + beta-D-Ribf-(1->4)-beta-D-Gal-(1->3)-alpha-D-GalNAc-diphospho-ditrans,octacis-undecaprenol + H+
